Carbidopa, levodopa and entacapone
KEGG drug D10293
Also called: Stalevo (TN)

Properties
  Component: Carbidopa hydrate, Levodopa, Entacapone

Efficacy
  Antiparkinsonian

Diseases
  Parkinson disease

Interactions
  CYP inhibition: CYP2C9
  Enzyme inhibition: COMT

Class
  Neuropsychiatric agent
  DG01967  Antiparkinson agent
  DG02909  COMT inhibitor
  Metabolizing enzyme inhibitor
  DG01643  CYP2C9 inhibitor

Classification
  Anatomical Therapeutic Chemical (ATC) classification > N NERVOUS SYSTEM > N04 ANTI-PARKINSON DRUGS > N04B DOPAMINERGIC AGENTS > N04BA Dopa and dopa derivatives > N04BA03 Levodopa, decarboxylase inhibitor and COMT inhibitor
  USP drug classification > Antiparkinson Agents > Antiparkinson Agents, Other > Carbidopa/ Entacapone/ Levodopa
  Therapeutic category of drugs in Japan > 1  Agents affecting nervous system and sensory organs > 11  Agents affecting central nervous system > 116  Antiparkinsonian agents > 1169  Others
  Drug groups > Neuropsychiatric agent > DG01967  Antiparkinson agent > DG02909  COMT inhibitor
  Drug groups > Metabolizing enzyme inhibitor > DG01643  CYP2C9 inhibitor
  New drug approvals in Europe [br08329.html] > European public assessment reports (EPAR) authorised medicine
  Drug metabolizing enzymes and transporters [br08309.html] > Drug metabolizing enzymes

Comment
  Entacapone is an inhibitor of COMT and CYP2C9.
  Therapeutic category: 1169
  ATC code: N04BA03
  Product: D10293<JP/US>

Cross-references
  PubChem: 163312324
